Reaction: UDPglucose + Indole propionic acid <-> UDP + Indole propanoyl-beta-1-D-glucose (SABIO-RK)

Arabidopsis thaliana: indole-3-acetate beta-glucosyltransferase (EC 2.4.1.121), UGT84B1 (O22182). Source: Identification and biochemical characterization of an Arabidopsis indole-3-acetic acid glucosyltransferase (PMID 11042207).
  Indole propionic acid + UDPglucose => Indole propanoyl-beta-1-D-glucose + UDP; activated by Mg2+; recombinant; pH 7.6, 30 °C; concentration(Indole propionic acid) 0 to 0.001 M, Km(Indole propionic acid) 0.00014 ± 3e-05 M, concentration(UDPglucose) 0.005 M, concentration(Mg2+) 0.0025 M, Vmax 0.000113 ± 3.2e-05 katal g^-1